MNXR195411: Myo Inositol 1 phosphate synthase

Reaction: D-glucose 6-phosphate (MNXM1364111) = 1D-myo-inositol 1-phosphate (MNXM1364687)
Mass and charge balanced.
Compounds:
- D-glucose 6-phosphate (MNXM1364111; chebi:61548), C6H11O9P, charge -2, SMILES O=P([O-])([O-])OC[C@H]1OC(O)[C@H](O)[C@@H](O)[C@@H]1O
- 1D-myo-inositol 1-phosphate (MNXM1364687; chebi:58433), C6H11O9P, charge -2, SMILES O=P([O-])([O-])O[C@@H]1[C@H](O)[C@H](O)[C@@H](O)[C@H](O)[C@H]1O
EC numbers: 5.5.1.4 (inositol-3-phosphate synthase)

The same reaction in each source database:
- BiGG MI1PS (Myo Inositol 1 phosphate synthase): 1D-myo-Inositol 1-phosphate = D-Glucose 6-phosphate
- ModelSEED rxn00609 (myo-Inositol-1-phosphate synthase; 1L-myo-Inositol-1-phosphate lyase (isomerizing); MI1PS): Inositol 1-phosphate = D-glucose-6-phosphate
- VMH MI1PI: 1D-myo-inositol 1-phosphate(2-) => D-Glucose 6-phosphate
- VMH MI1PS: D-Glucose 6-phosphate => 1D-myo-inositol 1-phosphate(2-)
